Curated chemical-gene interactions, Comparative Toxicogenomics Database
Organism: organism not stated

Interactions in context:
- [epoxiconazole co-treated with propiconazole] promotes the reaction [the compound inhibits the reaction [Metribolone results in increased activity of AR protein]] (PMID 20132345)
- [epoxiconazole co-treated with the compound] promotes the reaction [propiconazole inhibits the reaction [Metribolone results in increased activity of AR protein]] (PMID 20132345)
- [propiconazole co-treated with the compound] promotes the reaction [epoxiconazole inhibits the reaction [Metribolone results in increased activity of AR protein]] (PMID 20132345)
- the compound binds to and results in decreased activity of AR protein (PMID 20708073)
- the compound inhibits the reaction [Metribolone results in increased activity of AR protein] (PMID 20132345)

Compound: tebuconazole (MeSH C087114)
